Organism: Homo sapiens
Source: Exocarta, tissue

Members (3):
C1QBP, CD44, TSG101

Category: Pancreatic duct epithelial cells